Interleukin-26 Has Synergistic Catabolic Effects with Palmitate in Human Articular Chondrocytes via the TLR4-ERK1/2-c-Jun Signaling Pathway
Interleukin-26 Has Synergistic Catabolic Effects with Palmitate in Human Articular Chondrocytes via the TLR4-ERK1/2-c-Jun Signaling Pathway. Yi-Ting Chen, et al. Cells. 2021 Sep;10(9):2500. PMC8471695, F6

Schematic illustration of signaling pathways underlying the synergy between palmitate and IL-26 for inflammatory mediators. Activation of the synergistic pathways was induced by palmitate and IL-26 via the TLR4-ERK1/2-c-Jun pathway. TAK242 and U0126 inhibited TLR4 internalization and suppressed the synergistic effect of palmitate and IL-26.
